Pathway figure: Drug targets in the autophagic pathway to treat human cancers
Paper: Autophagy in cancer. Xiaoyong Zhi, et al. F1000Prime Rep. 2015;7:18. PMC4338832, Figure 2
Automatic matches of the figure's words to Homo sapiens gene names (unchecked): ULK1, ATG4B, SNAR-E

Caption: Currently, the drugs targeting autophagy initiation, membrane nucleation, and lysosomal degradation are under experimental or clinical investigation. Other regulatory steps of autophagy, including the membrane fusion mechanism, could also serve as drug targets to block autophagy with high potency and selectivity. TORC1, Target of rapamycin complex 1; PI3K, Phosphoinositide 3-kinase; SNARE, Soluble N-ethylmaleimide-sensitive factor Attachment protein REceptors.
